Causal activity model. Organism: Homo sapiens.

1. receptor ligand activity, enabled by ICAM3 [direct assay: PMID 10721994]
   input: CD209 [PMID 10721994]
   occurs in: plasma membrane (part of resting double-positive thymocyte) [PMID 8459213]
   part of: leukocyte cell-cell adhesion (part of immature T cell proliferation) [PMID 10721994]
   directly positively regulates (+) step 2 (CD209 cell adhesion receptor activity) [direct assay: PMID 10721994]
2. cell adhesion receptor activity, enabled by CD209 [direct assay: PMID 10721994]
   occurs in: plasma membrane (part of dendritic cell) [PMID 14709546]
   part of: leukocyte cell-cell adhesion (part of immature T cell proliferation) [PMID 10721994]

Gene products: CD209, ICAM3

Model: Leukocyte cell-dendritic cell adhesion mediated by ICAM3 receptor ligand and CD209 signaling receptor